MNXR162598: Ribonucleoside-diphosphate reductase (CDP), nuclear (tryparedoxin)

Reaction: Oxidized tryparedoxin (MNXM1094321) + dCDP (MNXM411) + H2O (WATER) = Reduced tryparedoxin (MNXM1094322) + CDP (MNXM1102191)
Not balanced or not checked.
Compounds:
- Oxidized tryparedoxin (MNXM1094321; biggM:trpdox)
- dCDP (MNXM411; chebi:58593), C9H12N3O10P2, charge -3, SMILES NC1=NC(=O)N([C@H]2C[C@H](O)[C@@H](COP(=O)([O-])OP(=O)([O-])[O-])O2)C=C1
- H2O (WATER; mnx:WATER), H2O, charge 0, SMILES [H]O[H]
- Reduced tryparedoxin (MNXM1094322; biggM:trpdrd)
- CDP (MNXM1102191; chebi:58069), C9H12N3O11P2, charge -3, SMILES NC1=NC(=O)N([C@@H]2O[C@H](COP(=O)([O-])OP(=O)([O-])[O-])[C@@H](O)[C@H]2O)C=C1

The same reaction in each source database:
- BiGG RNDR3_n (Ribonucleoside-diphosphate reductase (CDP), nuclear (tryparedoxin)): DCDP C9H12N3O10P2 + H2O H2O + Oxidized tryparedoxin X = CDP C9H12N3O11P2 + Reduced tryparedoxin XH2
